Category: Basal
Organism: Homo sapiens
Source: UniProt tissue, tissue

Members (7):
1. ACTRT1, KRT78, LOXL2, NLRP10, POTED, RDH16, SVEP1